MNXR165209: reaction in the MetaNetX namespace

Reaction: hexyl butanoate (MNXM100173) + NADP(+) (MNXM5) + H2O (WATER) = decan-4-one (MNXM100229) + H(+) (MNXM1) + O2 (MNXM735438) + NADPH (MNXM738702)
Mass and charge balanced.
Compounds:
- hexyl butanoate (MNXM100173; chebi:87559), C10H20O2, charge 0, SMILES CCCCCCOC(=O)CCC
- NADP(+) (MNXM5; chebi:58349), C21H25N7O17P3, charge -3, SMILES NC(=O)C1=CC=C[N+]([C@@H]2O[C@H](COP(=O)([O-])OP(=O)([O-])OC[C@H]3O[C@@H](N4C=NC5=C4N=CN=C5N)[C@H](OP(=O)([O-])[O-])[C@@H]3O)[C@@H](O)[C@H]2O)=C1
- H2O (WATER; mnx:WATER), H2O, charge 0, SMILES [H]O[H]
- decan-4-one (MNXM100229; metacycM:CPD-22637), C10H20O, charge 0, SMILES CCCCCCC(=O)CCC
- H(+) (MNXM1; mnx:PROTON), H, charge 1, SMILES [H+]
- O2 (MNXM735438; chebi:15379), O2, charge 0, SMILES O=O
- NADPH (MNXM738702; chebi:57783), C21H26N7O17P3, charge -4, SMILES NC(=O)C1=CN([C@@H]2O[C@H](COP(=O)([O-])OP(=O)([O-])OC[C@H]3O[C@@H](N4C=NC5=C4N=CN=C5N)[C@H](OP(=O)([O-])[O-])[C@@H]3O)[C@@H](O)[C@H]2O)C=CC1
EC numbers: 1.14.13.M76

The same reaction in each source database:
- MetaCyc RXN-21010: decan-4-one + NADPH + H+ + dioxygen => hexyl butanoate + NADP+ + H2O
